Reaction: Dolichol phosphate, human uterine homolog (MNXM1107956) + 10 (dimannosyl),(phosphoethanolaminyl)-mannosyl-glucosylaminyl-acylphosphatidylinositol (H6) (MNXM5383) = Dolichyl phosphate D-mannose (MNXM2667) + 10 (mannosyl),(phosphoethanolaminyl)-mannosyl-glucosylaminyl-acylphosphatidylinositol (B) (MNXM6017)
Not balanced or not checked.
Compounds:
- Dolichol phosphate, human uterine homolog (MNXM1107956; biggM:dolp_U), C25H43O4P, charge -2, SMILES CC(C)=CCC/C(C)=C/CC/C(C)=C/CC/C(C)=C\CCC(C)CCOP(=O)([O-])[O-]
- (dimannosyl),(phosphoethanolaminyl)-mannosyl-glucosylaminyl-acylphosphatidylinositol (H6) (MNXM5383; biggM:m2emgacpail_hs)
- Dolichyl phosphate D-mannose (MNXM2667; sabiorkM:6903), C31H55O9P, charge 0, SMILES CC(C)=CCC/C(C)=C/CC/C(C)=C/CC/C(C)=C\CCC(C)CCOP(=O)(O)O[C@@H]1O[C@H](CO)[C@@H](O)[C@H](O)[C@@H]1O
- (mannosyl),(phosphoethanolaminyl)-mannosyl-glucosylaminyl-acylphosphatidylinositol (B) (MNXM6017; biggM:memgacpail_hs)

The same reaction in each source database:
- BiGG: H+ + 0.1 Dolichol phosphate, human uterine homolog + (dimannosyl),(phosphoethanolaminyl)-mannosyl-glucosylaminyl-acylphosphatidylinositol (H6) = 0.1 Dolichyl phosphate D-mannose, human uterine homolog + (mannosyl),(phosphoethanolaminyl)-mannosyl-glucosylaminyl-acylphosphatidylinositol (B)

Names: B mannosyltransferase, endoplasmic reticulum

Source identifiers: BiGG BMTer_U
MetaNetX MNXR142704
